Bilateral Headache
Organism: Homo sapiens
Source: DisGeNet, disease

Members (5):
CSF3, GNRH1, IFNA2, IL6, OXT